# hsa-miR-1255b-5p

Organism: Mus musculus
Source: miRTarBase
Content: experimentally tested microRNA to target interactions; genes are those of the organism named

Weak evidence from HITS-CLIP聽, PMID 24038734 (1):
- Igfbp4 (insulin-like growth factor binding protein 4)
